Tetraisopropylpyrophosphamide
Homo sapiens, Comparative Toxicogenomics Database, MeSH D013770

Tetraisopropylpyrophosphamide results in decreased activity of protein:
- BCHE (PMID 28299395)

Interactions in context:
- Tetraisopropylpyrophosphamide inhibits the reaction [BCHE protein results in increased hydrolysis of acetylthiocholine iodide] (PMID 28299395)
- Tetraisopropylpyrophosphamide inhibits the reaction [BCHE protein results in increased hydrolysis of phenyl valerate] (PMID 28299395)

Effects on cell and tissue processes:
- Tetraisopropylpyrophosphamide results in decreased cholinesterase activity, in Plasma (PMID 32795450)
